Potential Application of Chinese Medicine in Liver Diseases: A New Opportunity
The Potential Application of Chinese Medicine in Liver Diseases: A New Opportunity. Ke Fu, et al. Front Pharmacol. 2021;12:771459. PMC8600187, F4

Some CM treat liver disease through Nrf2 and TLR4-MyD88-NF-κB signaling pathway. CBE, Citrus reticulata Blanco peel extract; GUE, Glycyrrhiza uralensis ethanol extract; PTE, Polygonum multiflorum Thunb. ethanolic extract; PLP, Paeonia lactiflflora Pall.; CL, Curcuma longa; CB, Calculus bovis; PCE, Polygonum cuspidatum extract.

Text mining of the figure suggests these Homo sapiens genes: MAL, NQO1, CAT, IL6, TLR4, MYD88, IL13, IL4
Text mining of the figure suggests these Mus musculus genes: Mal, Nq1, Cat, Cm, Il6, Tlr4, Myd88, Il13, Il4
